PNO1: pathway-derived functional interactions
Reactome functional interaction network. Organism: Homo sapiens.

PNO1 acts on [activation] DIMT1.
PNO1 is acted on by [activation, same complex, shared input] CSNK1D, CSNK1E.
PNO1 is acted on by [activation] BUD23.
PNO1 is acted on by [catalysis, same complex, shared input] NOB1.
PNO1 is functionally linked, without direction, to [same complex] BYSL, FAU, LTV1, RIOK1, RIOK2, RPP14, RPP21, RPP25, RPP30, RPP38, RPP40, RPS10, RPS11, RPS12, RPS13, RPS14, RPS15, RPS15A, RPS16, RPS17, RPS18, RPS19, RPS2, RPS20, RPS21, RPS23, RPS24, RPS25, RPS26, RPS27, RPS27A, RPS28, RPS29, RPS3, RPS3A, RPS4X, RPS4Y1, RPS5, RPS6, RPS7, RPS8, RPS9, RPSA, TSR1.
PNO1 is functionally linked, without direction, to [shared input] RIOK3.